glycine degradation

Organism: Arabidopsis thaliana
Source: AraCyc PMN 17

Reactions in order:
1. glycine + a tetrahydrofolate + NAD+ <=> a 5,10-methylenetetrahydrofolate + ammonium + CO2 + NADH (EC 1.4.1.27; GCVMULTI-RXN)
   enzyme: glycine cleavage system, encoded by AT4G33010, AT1G11860, AT1G32470
   enzyme: glycine decarboxylase, encoded by AT2G35120.1
2. glycine + a 5,10-methylenetetrahydrofolate + H2O <=> L-serine + a tetrahydrofolate (EC 2.1.2.1; GLYOHMETRANS-RXN)
   enzyme: serine hydroxymethyltransferase, encoded by AT4G37930; evidence: PMID 16661733, 15659103, 2201683, 1536856, 8480361, 15888445. Note: A mutant of the serine hydroxymethyltransferase (originally called stm [PMID 16661733] and later renamed shmt1 [PMID 15659103] and shm1 [PMID 10806255]) has been reported in Arabidopsis [PMID 16661733] and later mapped to AT4G37930. Several potential homologs of this enzyme are reported for Arabidopsis (see Gene-Reaction schematic below). Serine hydroxymethyltransferase (SHMT) catalyzes the reversible conversion of 5,10-methylene-tetrahydrofolate and glycine to form serine and tetrahydrofolate. It was demonstrated that this enzyme possesses a second catalytic activity converting 5,10-methenyl-tetrahydrofolate to 5-formyl-tetrahydrofolate in the presence of glycine as shown for isolated SHMT from rabbit liver and E. coli [PMID 2201683] [PMID 1536856]. The SHMT prefers polyglutamylated substrates (Km = 40 uM) to monoglutamylated substrates (140 uM). This enzyme is thought to be the main catalyst for 5-formyl-tetrahydrofolate (5-CHO-THF) formation in plants as well but a spontaneous hydrolysis of 5,10-methenyl-tetrahydrofolate to 5-CHO-THF may also occur [PMID 11087421, 15888445]. The role of 5-CHO-THF in the C1-metabolism still remains to be solved. 5-CHO-THF is the most stable natural folate and the only one that does not serve as a cofactor in one-carbon metabolism. Instead, 5-CHO-THF is a potent inhibitor of SHMT and most other folatedependent enzymes in vitro and thought to be regulated by 5-formyltetrahydrofolate cycloligase during photorespiration [PMID 8480361] [PMID 15888445].
   enzyme: glycine hydroxymethyltransferase, encoded by AT4G13930, AT1G22020, AT1G36370, AT5G26780, AT4G13890, AT4G32520
   enzyme: serine hydroxymethyltransferase, gene not recorded; located in mitochondrion; evidence: PMID 2201683, 1536856, 11087421, 8480361, 15888445. Note: A mutant of the serine hydroxymethyltransferase has been reported in Arabidopsis and later mapped to AT4G37930, but several potential homologs of this enzyme are reported for Arabidopsis (see Gene-Reaction schematic below). Serine hydroxymethyltransferase (SHMT) catalyzes the reversible conversion of 5,10-methylene-tetrahydrofolate and glycine to form serine and tetrahydrofolate. It was demonstrated that this enzyme possesses a second catalytic activity converting 5,10-methenyl-tetrahydrofolate to 5-formyl-tetrahydrofolate in the presence of glycine as shown for isolated SHMT from rabbit liver and E. coli [PMID 2201683] [PMID 1536856]. The SHMT prefers polyglutamylated substrates (Km = 40 uM) to monoglutamylated substrates (140 uM). This enzyme is thought to be the main catalyst for 5-formyl-tetrahydrofolate (5-CHO-THF) formation in plants as well but a spontaneous hydrolysis of 5,10-methenyl-tetrahydrofolate to 5-CHO-THF may also occur [PMID 11087421]. The role of 5-CHO-THF in the C1-metabolism still remains to be solved. 5-CHO-THF is the most stable natural folate and the only one that does not serve as a cofactor in one-carbon metabolism. Instead, 5-CHO-THF is a potent inhibitor of SHMT and most other folatedependent enzymes in vitro and thought to be regulated by 5-formyltetrahydrofolate cycloligase during photorespiration [PMID 8480361] [PMID 15888445].
3. L-serine => pyruvate + ammonium (EC 4.3.1.17; 4.3.1.17-RXN)
   enzyme: serine racemase, encoded by AT4G11640; evidence: PMID 16483618. Note: A cDNA clone was isolated from Arabidopsis thaliana and recombinantly expressed in E.coli. The functional protein encoded was shown to be a serine racemase. Specific activities of racemization of L-serine to D-serine and dehydration of L-serine to pyruvate were demonstrated, indicating that it is a bifunctional enzyme [PMID 16483618]

Genes (12): GLDP1, AT2G35120, AT1G11860, AT1G32470, SHM1, SHM4, SHM6, SHM7, SHM2, EDA36, SHM3, SR

Identifier: PWY0-1608
Pathway class: Glycine Degradation
References: PMID 4257200, 764875, 35876664, 14456783

Summary:
Supporting evidence for this pathway in Arabidopsis thaliana col: This pathway is on the list of Ubiquitous Plant Pathways (UPP) that was generated for the COMET project, which includes pathways that are thought to be present in all or most land plants. All UPP pathways are automatically imported into databases regardless of Pathologic predictions. Summary from MetaCyc: Escherichia coli is able to grow with glycine as the sole nitrogen source [PMID 4257200]. As Escherichia coli lacks a glycine transaminase, glycine needs to be converted to L-serine. This is achieved by the combined activities of EC 1.4.1.27 (GCV), cleaving one glycine molecule to ammonium, CO2, and 5,10-methylene-tetrahydrofolate, and EC 2.1.2.1, which subsequently condenses the latter with a second glycine molecule to form L-serine. This pathway has been shown to be used by E. coli when utilizing glycine as the sole source of nitrogen [PMID 764875]. Once formed, L-serine can liberate ammonium via EC 4.3.1.17 [PMID 764875], or it can serve as an amine group donor via the activity of aminotransferases [PMID 35876664]. The pathway is common, seen in many organisms. It is used as the main carbon pathway by several microorganisms, including Parvimonas micra growing with glycine [PMID 14456783], and various methylotrophic bacteria growing on one-carbon compounds [PMID 13651189, 4929654]. It is also a part of the photorespiration pathway found in higher plants (see photorespiration I).
